Causal activity model. Organism: Homo sapiens.

1. SUMO ligase activity, enabled by PIAS1 [PMID 15280358]
   input: ZNF76 [PMID 15280358]
   part of: positive regulation of transcription initiation by RNA polymerase II [PMID 15280358]
   directly negatively regulates (-) step 2 (ZNF76 DNA-binding transcription repressor activity, RNA polymerase II-specific) [PMID 15280358]
2. DNA-binding transcription repressor activity, RNA polymerase II-specific, enabled by ZNF76 [PMID 15280358]
   occurs in: chromatin [PMID 15280358]
   part of: negative regulation of transcription by RNA polymerase II [PMID 15280358]
   directly negatively regulates (-) step 3 (TBP RNA polymerase II general transcription initiation factor activity) [PMID 15280358]
3. RNA polymerase II general transcription initiation factor activity, enabled by TBP [PMID 33795473]
   occurs in: chromatin [PMID 27007846]
   part of: positive regulation of transcription initiation by RNA polymerase II [PMID 33795473]

Gene products: PIAS1, TBP, ZNF76

Model: Sumoylation of ZNF76 by PIAS1 inhibits ZNF76 ability to inhibit TATA-binding protein (TBP) (Human).